Organism: Prochlorococcus marinus (strain AS9601)

Sub-pathway: riboflavin from 2-hydroxy-3-oxobutyl phosphate and 5-amino-6-(D-ribitylamino)uracil
Step 1 of 2: 6,7-dimethyl-8-ribityllumazine synthase, gene ribH (A9601_18521), UniProt A2BTM4, EC 2.5.1.78
  (2S)-2-hydroxy-3-oxobutyl phosphate + 5-amino-6-(D-ribitylamino)uracil = 6,7-dimethyl-8-(1-D-ribityl)lumazine + phosphate + 2 H2O + H(+) [RHEA:26152]
  Evidence for the pathway: by sequence model

Pathway: riboflavin biosynthesis (cofactor biosynthesis) in Prochlorococcus marinus (strain AS9601).
